Equation: 4-amino-4-deoxy-alpha-L-arabinopyranosyl di-trans,octa-cis-undecaprenyl phosphate + lipid A (E. coli) = beta-L-Ara4N-lipid A (E. coli) + di-trans,octa-cis-undecaprenyl phosphate
Left side:
- 4-amino-4-deoxy-alpha-L-arabinopyranosyl di-trans,octa-cis-undecaprenyl phosphate [4-amino-4-deoxy-α-L-arabinopyranosyl ditrans,polycis-undecaprenyl phosphate zwitterion]: CHEBI:60463; formula C60H100NO7P, charge 0; SMILES CC(C)=CCC/C(C)=C/CC/C(C)=C/CC/C(C)=C\CC/C(C)=C\CC/C(C)=C\CC/C(C)=C\CC/C(C)=C\CC/C(C)=C\CC/C(C)=C\CC/C(C)=C\COP(=O)([O-])O[C@@H]1OC[C@H]([NH3+])[C@H](O)[C@H]1O
- lipid A (E. coli) [lipid A(4−) (E. coli)]: CHEBI:134257; formula C94H174N2O25P2, charge -4; SMILES CCCCCCCCCCCCCC(=O)O[C@H](CCCCCCCCCCC)CC(=O)O[C@@H]1[C@@H](NC(=O)C[C@@H](CCCCCCCCCCC)OC(=O)CCCCCCCCCCC)[C@H](OC[C@H]2O[C@H](OP(=O)([O-])[O-])[C@H](NC(=O)C[C@H](O)CCCCCCCCCCC)[C@@H](OC(=O)C[C@H](O)CCCCCCCCCCC)[C@@H]2O)O[C@H](CO)[C@H]1OP(=O)([O-])[O-]
Right side:
- beta-L-Ara4N-lipid A (E. coli) [β-L-Ara4N-lipid A(2−) (E. coli)]: CHEBI:134259; formula C99H185N3O28P2, charge -2; SMILES CCCCCCCCCCCCCC(=O)O[C@H](CCCCCCCCCCC)CC(=O)O[C@@H]1[C@@H](NC(=O)C[C@@H](CCCCCCCCCCC)OC(=O)CCCCCCCCCCC)[C@H](OC[C@H]2O[C@H](OP(=O)([O-])[O-])[C@H](NC(=O)C[C@H](O)CCCCCCCCCCC)[C@@H](OC(=O)C[C@H](O)CCCCCCCCCCC)[C@@H]2O)O[C@H](CO)[C@H]1OP(=O)([O-])O[C@H]1OC[C@H]([NH3+])[C@H](O)[C@H]1O
- di-trans,octa-cis-undecaprenyl phosphate [ditrans,polycis-undecaprenyl phosphate(2−)]: CHEBI:60392; formula C55H89O4P, charge -2; SMILES CC(C)=CCC/C(C)=C/CC/C(C)=C/CC/C(C)=C\CC/C(C)=C\CC/C(C)=C\CC/C(C)=C\CC/C(C)=C\CC/C(C)=C\CC/C(C)=C\CC/C(C)=C\COP(=O)([O-])[O-]
Reaction SMILES (left to right): CC(C)=CCC/C(C)=C/CC/C(C)=C/CC/C(C)=C\CC/C(C)=C\CC/C(C)=C\CC/C(C)=C\CC/C(C)=C\CC/C(C)=C\CC/C(C)=C\CC/C(C)=C\COP(=O)([O-])O[C@@H]1OC[C@H]([NH3+])[C@H](O)[C@H]1O.CCCCCCCCCCCCCC(=O)O[C@H](CCCCCCCCCCC)CC(=O)O[C@@H]1[C@@H](NC(=O)C[C@@H](CCCCCCCCCCC)OC(=O)CCCCCCCCCCC)[C@H](OC[C@H]2O[C@H](OP(=O)([O-])[O-])[C@H](NC(=O)C[C@H](O)CCCCCCCCCCC)[C@@H](OC(=O)C[C@H](O)CCCCCCCCCCC)[C@@H]2O)O[C@H](CO)[C@H]1OP(=O)([O-])[O-]>>CCCCCCCCCCCCCC(=O)O[C@H](CCCCCCCCCCC)CC(=O)O[C@@H]1[C@@H](NC(=O)C[C@@H](CCCCCCCCCCC)OC(=O)CCCCCCCCCCC)[C@H](OC[C@H]2O[C@H](OP(=O)([O-])[O-])[C@H](NC(=O)C[C@H](O)CCCCCCCCCCC)[C@@H](OC(=O)C[C@H](O)CCCCCCCCCCC)[C@@H]2O)O[C@H](CO)[C@H]1OP(=O)([O-])O[C@H]1OC[C@H]([NH3+])[C@H](O)[C@H]1O.CC(C)=CCC/C(C)=C/CC/C(C)=C/CC/C(C)=C\CC/C(C)=C\CC/C(C)=C\CC/C(C)=C\CC/C(C)=C\CC/C(C)=C\CC/C(C)=C\CC/C(C)=C\COP(=O)([O-])[O-]
Status: approved, chemically balanced.
Specific form of: lipid A + 4-amino-4-deoxy-alpha-L-arabinopyranosyl di-trans,octa-cis-undecaprenyl phosphate = 4-amino-4-deoxy-beta-L-arabinopyranosyl-lipid A + di-trans,octa-cis-undecaprenyl phosphate (RHEA:51748)

Literature: PMID:11535604, PMID:11535605

Enzyme classification: EC 2.4.2.43, lipid IVA 4-amino-4-deoxy-L-arabinosyltransferase
Rhea entry RHEA:27730.
